# RPL23A
Organism: Homo sapiens

Complexes listed under this subunit:
1. TORC2 complex: MTOR, RPL23A, RICTOR [Compleat; PMID 15467718, 15268862]